Succinate dehydrogenase

Functional roles, each with the reactions it catalyses.

Putative succinate dehydrogenase cytochrome b subunit
  rxn10113: 0.5 O2 [inside] + 2.5 H+ [inside] + Ubiquinol-8 [inside] => H2O [inside] + 2.5 H+ [outside] + Ubiquinone-8 [inside]
  rxn10806: 0.5 O2 [inside] + 2 H+ [inside] + Menaquinol 8 [inside] => H2O [inside] + 2 H+ [outside] + Menaquinone 8 [inside]
Succinate dehydrogenase cytochrome b subunit
  rxn10113: 0.5 O2 [inside] + 2.5 H+ [inside] + Ubiquinol-8 [inside] => H2O [inside] + 2.5 H+ [outside] + Ubiquinone-8 [inside]
  rxn10806: 0.5 O2 [inside] + 2 H+ [inside] + Menaquinol 8 [inside] => H2O [inside] + 2 H+ [outside] + Menaquinone 8 [inside]
Succinate dehydrogenase cytochrome b-556 subunit
  rxn00288: Fumarate + FADH2 => FAD + Succinate
  rxn08527: Fumarate + Menaquinol 8 => Succinate + Menaquinone 8
  rxn08528: Fumarate + 2-Demethylmenaquinol 8 <=> Succinate + 2-Demethylmenaquinone 8
  rxn09272: Succinate + Ubiquinone-8 => Fumarate + Ubiquinol-8
  rxn10113: 0.5 O2 [inside] + 2.5 H+ [inside] + Ubiquinol-8 [inside] => H2O [inside] + 2.5 H+ [outside] + Ubiquinone-8 [inside]
  rxn10126: FADH2 + Ubiquinone-8 => FAD + Ubiquinol-8
  rxn10806: 0.5 O2 [inside] + 2 H+ [inside] + Menaquinol 8 [inside] => H2O [inside] + 2 H+ [outside] + Menaquinone 8 [inside]
Succinate dehydrogenase cytochrome b558 subunit
  rxn00288: Fumarate + FADH2 => FAD + Succinate
  rxn08527: Fumarate + Menaquinol 8 => Succinate + Menaquinone 8
  rxn08528: Fumarate + 2-Demethylmenaquinol 8 <=> Succinate + 2-Demethylmenaquinone 8
  rxn09272: Succinate + Ubiquinone-8 => Fumarate + Ubiquinol-8
  rxn10113: 0.5 O2 [inside] + 2.5 H+ [inside] + Ubiquinol-8 [inside] => H2O [inside] + 2.5 H+ [outside] + Ubiquinone-8 [inside]
  rxn10126: FADH2 + Ubiquinone-8 => FAD + Ubiquinol-8
  rxn10806: 0.5 O2 [inside] + 2 H+ [inside] + Menaquinol 8 [inside] => H2O [inside] + 2 H+ [outside] + Menaquinone 8 [inside]
Succinate dehydrogenase cytochrome b560 subunit
  rxn10113: 0.5 O2 [inside] + 2.5 H+ [inside] + Ubiquinol-8 [inside] => H2O [inside] + 2.5 H+ [outside] + Ubiquinone-8 [inside]
  rxn10806: 0.5 O2 [inside] + 2 H+ [inside] + Menaquinol 8 [inside] => H2O [inside] + 2 H+ [outside] + Menaquinone 8 [inside]
Fumarate reductase flavoprotein subunit (EC 1.3.99.1)
  rxn00288: Fumarate + FADH2 => FAD + Succinate
  rxn08527: Fumarate + Menaquinol 8 => Succinate + Menaquinone 8
  rxn08528: Fumarate + 2-Demethylmenaquinol 8 <=> Succinate + 2-Demethylmenaquinone 8
  rxn09272: Succinate + Ubiquinone-8 => Fumarate + Ubiquinol-8
Fumarate reductase subunit C
  rxn00288: Fumarate + FADH2 => FAD + Succinate
  rxn08527: Fumarate + Menaquinol 8 => Succinate + Menaquinone 8
  rxn08528: Fumarate + 2-Demethylmenaquinol 8 <=> Succinate + 2-Demethylmenaquinone 8
  rxn09272: Succinate + Ubiquinone-8 => Fumarate + Ubiquinol-8
Fumarate reductase subunit D
  rxn00288: Fumarate + FADH2 => FAD + Succinate
  rxn08527: Fumarate + Menaquinol 8 => Succinate + Menaquinone 8
  rxn08528: Fumarate + 2-Demethylmenaquinol 8 <=> Succinate + 2-Demethylmenaquinone 8
  rxn09272: Succinate + Ubiquinone-8 => Fumarate + Ubiquinol-8
Succinate dehydrogenase flavoprotein subunit (EC 1.3.99.1)
  rxn00288: Fumarate + FADH2 => FAD + Succinate
  rxn08527: Fumarate + Menaquinol 8 => Succinate + Menaquinone 8
  rxn08528: Fumarate + 2-Demethylmenaquinol 8 <=> Succinate + 2-Demethylmenaquinone 8
  rxn09272: Succinate + Ubiquinone-8 => Fumarate + Ubiquinol-8
  rxn10126: FADH2 + Ubiquinone-8 => FAD + Ubiquinol-8
Succinate dehydrogenase hydrophobic membrane anchor protein
  rxn00288: Fumarate + FADH2 => FAD + Succinate
  rxn08527: Fumarate + Menaquinol 8 => Succinate + Menaquinone 8
  rxn08528: Fumarate + 2-Demethylmenaquinol 8 <=> Succinate + 2-Demethylmenaquinone 8
  rxn09272: Succinate + Ubiquinone-8 => Fumarate + Ubiquinol-8
  rxn10126: FADH2 + Ubiquinone-8 => FAD + Ubiquinol-8
Succinate dehydrogenase iron-sulfur protein (EC 1.3.99.1)
  rxn00288: Fumarate + FADH2 => FAD + Succinate
  rxn08527: Fumarate + Menaquinol 8 => Succinate + Menaquinone 8
  rxn08528: Fumarate + 2-Demethylmenaquinol 8 <=> Succinate + 2-Demethylmenaquinone 8
  rxn09272: Succinate + Ubiquinone-8 => Fumarate + Ubiquinol-8
  rxn10126: FADH2 + Ubiquinone-8 => FAD + Ubiquinol-8

Class: Respiration > Electron donating reactions